Kinetic measurements of one enzymatic reaction
Escherichia coli: histidinol-phosphatase (EC 3.1.3.15), hisB (Q9S5G5). Source: Structural snapshots of Escherichia coli histidinol phosphate phosphatase along the reaction pathway (PMID 16966333).
  forward direction

Reaction: Ca2+ + HisB-N <-> Enzyme-Ca2+ complex (SABIO-RK)